SynGO synapse annotation of Gria1
Organism: Mus musculus
Type: Gene Ontology causal activity model
Rationale: Fig.6c: "In adult (> P60) hippocampus of wild-type mice the percentage of synapses labelled with gold particles specific for GluR-A (Fig. 6C) ...". Experimental description: "mmunogold labelling for GluR-A at a spine synapse(s) in the stratum radiatum of the CA1 region in wild-type mice. Scale bar: ...."

Annotated activities:
1. activity of Gria1 [electron microscopy, immunodetection assay: PMID 14555717]
   occurs in: postsynaptic density membrane (part of glutamatergic synapse (part of hippocampal formation)) [PMID 14555717]

Gene products: Gria1